Lipopolysaccharide biosynthesis in Francisella tularensis subsp. holarctica (strain OSU18)

Class: Bacterial outer membrane biogenesis

Member: 3-deoxy-manno-octulosonate cytidylyltransferase, gene kdsB (FTH_1361), UniProt Q0BL48, EC 2.7.7.38
  3-deoxy-alpha-D-manno-oct-2-ulosonate + CTP = CMP-3-deoxy-beta-D-manno-octulosonate + diphosphate [RHEA:23448]
  Location: Cytoplasm
  Evidence for the pathway: by sequence model
